MNXR168531: reaction in the MetaNetX namespace

Reaction: N-(acetyl)-sphing-4-enine (MNXM1107513) + a 1,2-diacyl-sn-glycero-3-phosphocholine (MNXM1364390) = a 2-acyl-sn-glycero-3-phosphocholine (MNXM1108087) + 1-O-acyl-N-(acetyl)-sphing-4-enine (MNXM150100)
Not balanced or not checked.
Compounds:
- N-(acetyl)-sphing-4-enine (MNXM1107513; chebi:46979), C20H39NO3, charge 0, SMILES CCCCCCCCCCCCC/C=C/[C@@H](O)[C@H](CO)NC(C)=O
- a 1,2-diacyl-sn-glycero-3-phosphocholine (MNXM1364390; chebi:57643), C10H18NO8P*2, charge 0, SMILES [*]C(=O)OC[C@H](COP(=O)([O-])OCC[N+](C)(C)C)OC([*])=O
- a 2-acyl-sn-glycero-3-phosphocholine (MNXM1108087; chebi:57875), C9H19NO7P*, charge 0, SMILES [*]C(=O)O[C@H](CO)COP(=O)([O-])OCC[N+](C)(C)C
- 1-O-acyl-N-(acetyl)-sphing-4-enine (MNXM150100; chebi:84483), C21H38NO4*, charge 0, SMILES [*]C(=O)OC[C@H](NC(C)=O)[C@H](O)/C=C/CCCCCCCCCCCCC

The same reaction in each source database:
- Rhea 44512: N-(acetyl)-sphing-4-enine + a 1,2-diacyl-sn-glycero-3-phosphocholine = 1-O-acyl-N-(acetyl)-sphing-4-enine + a 2-acyl-sn-glycero-3-phosphocholine
